Organism: Caenorhabditis elegans
Assembly: Heterotrimer

Components:
cdc-37 (Probable Hsp90 co-chaperone cdc37, UniProt O02108), 1 copy
hsp-90 (Heat shock protein 90, UniProt Q18688), 2 copies

Evidence: physical interaction evidence used in manual assertion (ECO:0000353); intact:EBI-6460076
References: PMID 20880838

Complex: Hsp90-Cdc37 chaperone complex
Complex Portal accession: CPX-3984
Also called: daf-21-cdc-37 complex; Hsp90/daf-21-cdc37 chaperone complex

A chaperone complex required for the proper folding, maturation and stabilization of target proteins (mostly signalling protein kinases, some steroid hormone receptors), usually during or immediately after completion of translation. Complex binding also prevents rapid ubiquitin-dependent proteosomal degradation of target proteins. The complex exhibits little ATP hydrolysis activity due to the binding of cdc-37 to daf-21/Hsp90, which inhibits the ATPase of daf-21/Hsp90. However, inhibition may be relieved by the binding of aha-1 to the complex; aha-1 eventually displaces cdc-37 from the complex. The highly conserved, phosphorylated cdc-37 Ser-14 is essential for complex assembly and binding to its target protein. cdc-37-Ser14 is phosphorylated by Casein kinase II/kin-3 (P18334), which in turn is a target of cdc-37 creating a positive feedback loop. cdc-37-Ser14 is de-phosphorylated by pph-5 (Q9NES8) within the serine/threonine phosphatase Hsp90-cdc-37-pph-5 complex (CPX-3983). HSP90/daf-21 does not bind any particular motif but rather associates with intrinsically unstable kinases.

Properties: Cdc-37 binds its target proteins via its N-terminus and the daf-21/Hsp90 subunit via its central domain. Binding of cdc-37 to daf-21/Hsp90 blocks the ATP binding site on daf-21/Hsp90. The complex can adopt both open and closed conformations with cdc-37 binding to both. cdc-37 competes with co-chaperones p23/daf-41 (Q23280) and sti-1 (O16259) for binding to daf-21/Hsp90.

Gene Ontology: protein folding chaperone (GO:0044183); HSP90-CDC37 chaperone complex (GO:1990565); protein maturation (GO:0051604)